Relations between molecules in a Homo sapiens pathway from HumanCyc.
These relations were computed from reaction records, so a cited paper may support only one of the underlying steps.

queuine(1+) is consumed under control of QTRT1, QTRT2 [PMID 11255023, 20354154].
queuine(1+) is used to produce guanine.
Each of QTRT1, QTRT2 controls production of guanine [PMID 11255023, 19414587, 20354154, 21131277].
Found in complexes with one another: QTRT1, QTRT2 [PMID 14681455, 20354154, 33658722].

Genes (2): QTRT1, QTRT2
Small molecules (2): guanine; queuine(1+)

Pathway: queuosine biosynthesis II (queuine salvage)